glucuronoarabinoxylan degradation (MetaCyc pathway; reactions matched in BKMS-react)

1. glucuronoarabinoxylan = D-xylopyranose + L-arabinofuranose + D-glucuronate
   enzyme: no enzyme assigned
   note: natural substrates, polymer
   ids: MetaCyc RXN-19760
Gene names in square brackets are Swiss-Prot proteins with that EC number.